Reaction: Aceneuramate <=> N-Acetyl-beta-neuraminate
KEGG reaction R12770

[Equation]
Aceneuramate <=> N-Acetyl-beta-neuraminate

[Compounds]
  N-Acetyl-beta-neuraminate (C19910, C11H19NO9)
  Aceneuramate (C22382, C11H19NO9)

[Enzymes]
  N-acetylneuraminate epimerase (EC 5.1.3.24)

[Orthologs]
  N-acetylneuraminate epimerase (nanM, K17948): E. coli nanM
